Relations of Homo sapiens IL6ST in PhosphoSitePlus, through Pathway Commons

IL6ST has its phosphorylation controlled by CAMK2A [PMID 10811661, 15786731, 21983960, 22306348, 27251275]; PRKCD [PMID 12361954].
IL6ST has its state changed by PRKCD [PMID 12361954, 25523949, 33491125].